# TFDP3
Organism: Homo sapiens
Identifier: Q5H9I0
Protein name: Transcription factor Dp family member 3

Regulation collected from pathway and interaction resources:
1. Signalling regulators without a cited paper, each activates TFDP3: E2F1 [Wang]

Intercellular roles and location: intracellular